MNXR201553: reaction in the MetaNetX namespace

Reaction: 2 Na(+) [side 1] + nitrate [side 1] = 2 Na(+) [side 2] + nitrate [side 2]
Mass and charge balanced. Transport between compartments.
Compounds:
- Na(+) (MNXM27; chebi:29101), Na, charge 1, SMILES [Na+]
- nitrate (MNXM732398; chebi:17632), NO3, charge -1, SMILES O=[N+]([O-])[O-]

The same reaction in each source database:
- Rhea 71219: nitrate(out) + 2 Na(+)(out) = nitrate(in) + 2 Na(+)(in)
